Organism: Homo sapiens

Regulation collected from pathway and interaction resources:
Binding partners, no direction known: ENO1 [HINT, Lit-BM-17; PMID 11134351]; TRAPPC11 [HINT, Lit-BM-17; PMID 21525244, 35271311]

Intercellular roles and location: intracellular

Target: TRAPPC2B
Identifier: P0DI82
Protein name: Trafficking protein particle complex subunit 2B